Heme synthesis: reactions of human microbiome metabolites

Source: MiMeDB, the Microbial Metabolites Database

Reactions (main precursor => main product):
5-Aminolevulinic acid => 5-Aminolevulinic acid; type: 5-aminolevulinate mitochondrial transport; found in 1 microbe; source VMH